Reaction: alpha-maltohexaose + D-glucose = alpha-maltopentaose + D-maltose
Mass and charge balanced.
Compounds:
- alpha-maltohexaose (MNXM1093344; chebi:61953), C36H62O31, charge 0, SMILES OC[C@H]1O[C@H](O[C@H]2[C@H](O)[C@@H](O)[C@@H](O[C@H]3[C@H](O)[C@@H](O)[C@@H](O[C@H]4[C@H](O)[C@@H](O)[C@@H](O[C@H]5[C@H](O)[C@@H](O)[C@@H](O[C@H]6[C@H](O)[C@@H](O)[C@@H](O)O[C@@H]6CO)O[C@@H]5CO)O[C@@H]4CO)O[C@@H]3CO)O[C@@H]2CO)[C@H](O)[C@@H](O)[C@@H]1O
- D-glucose (MNXM1364061; chebi:4167), C6H12O6, charge 0, SMILES OC[C@H]1OC(O)[C@H](O)[C@@H](O)[C@@H]1O
- alpha-maltopentaose (MNXM1104039; chebi:61952), C30H52O26, charge 0, SMILES OC[C@H]1O[C@H](O[C@H]2[C@H](O)[C@@H](O)[C@@H](O[C@H]3[C@H](O)[C@@H](O)[C@@H](O[C@H]4[C@H](O)[C@@H](O)[C@@H](O[C@H]5[C@H](O)[C@@H](O)[C@@H](O)O[C@@H]5CO)O[C@@H]4CO)O[C@@H]3CO)O[C@@H]2CO)[C@H](O)[C@@H](O)[C@@H]1O
- D-maltose (MNXM1106000; chebi:17306), C12H22O11, charge 0, SMILES OC[C@H]1O[C@H](O[C@H]2[C@H](O)[C@@H](O)C(O)O[C@@H]2CO)[C@H](O)[C@@H](O)[C@@H]1O

The same reaction in each source database:
- BiGG: D-Glucose + Maltohexaose = Maltose C12H22O11 + Maltopentaose
- MetaCyc: maltohexaose + D-glucopyranose <=> maltopentaose + maltose
- ModelSEED: Maltose + Maltopentaose = D-Glucose + Maltohexaose
- ModelSEED: D-Glucose + Maltohexaose = beta-Maltose + Maltopentaose

Names: Amylomaltase (maltopentaose); AMALT3; Amylomaltase (maltotetraose); Amylomaltase (maltotriose); Maltodextrin glucosidase (maltotriose); Maltose:orthophosphate 1-beta-D-glucosyltransferase; Maltose:phosphate 1-beta-D-glucosyltransferase; lycopene hydro-lyase (1-hydroxy-1,2-dihydrolycopene-forming); maltose:phosphate 1-beta-D-glucosyltransferase; maltosephosphorylase; 4-alpha-glucanotransferase; maltose phosphorylase; alpha-glucosidase; carotenoid 1,2-hydratase
EC numbers: 2.4.1.25 (4-alpha-glucanotransferase); 2.4.1.8 (maltose phosphorylase); 3.2.1.20 (alpha-glucosidase); 4.2.1.131 (carotenoid 1,2-hydratase)
Source identifiers: BiGG AMALT3, MetaCyc RXN-14261, ModelSEED rxn08128, ModelSEED rxn45695
MetaNetX MNXR186444
